Neuroprotective Effects of Tripeptides—Epigenetic Regulators in Mouse Model of Alzheimer’s Disease
Neuroprotective Effects of Tripeptides—Epigenetic Regulators in Mouse Model of Alzheimer’s Disease. Vladimir Khavinson, et al. Pharmaceuticals (Basel). 2021 Jun;14(6):515. PMC8227791, F12

Proposed neuro-vasoprotective effects of the KED and EDR peptides in Alzheimer’s disease. Vascular factors (hypertension and diabetes) and/or genetic risk factors for AD, such as the ε4 allele of apolipoprotein E, can all lead to a neurovascular dysfunction in cerebral vessels. It leads to a blood–brain barrier (BBB) dysfunction and accumulation of blood-derived neurotoxic molecules in the brain, causing neuroinflammation. Additionally, within the amyloidogenic Aβ pathway, BBB dysfunction can disrupt Aβ clearance across the BBB and promote Aβ accumulation in the brain. These two ways can independently and/or synergistically lead to synaptic and neuronal dysfunction, neurodegeneration, cognitive impairments, which ultimately lead to dementia []. The EDR peptide improves neuronal differentiation, dendritic spine density and increases the number of mushroom spines, which are decreased in AD. The KED peptide provides decreased endothelial and neuronal cell apoptosis and increased endothelial cell proliferation, neuronal differentiation, dendritic spine density, and the number of mushroom spines in AD.
